AK1 (Homo sapiens): relations recorded in Recon X
Pathway Commons derived these pairs by rule from the database's reactions. Any PMIDs belong to those reactions, and may not test the pair.

AK1 catalyses a step that follows the step catalysed by AACS [PMID 10843999, 12623130]; ACOT12 [PMID 238571, 2901103, 10843999, 14086739]; ACSBG2 [PMID 16868315, 17762044]; ACSL1 [PMID 1531127, 10548543, 15292367]; ACSL3 [PMID 1531127, 15292367]; ACSL4 [PMID 15292367]; ACSL5 [PMID 1531127]; ACSS2 [PMID 10843999, 12623130]; ADK [PMID 211388, 227870, 970863, 2542324, 2999129, 6281270 and 1 more]; ADSL [PMID 1302001, 2004782, 16973378]; AK5 [PMID 9434148]; ALDH1A3 [PMID 11579996, 11946484]; ALDH3A1 [PMID 11579996, 11946484]; ALDH3B1 [PMID 11579996, 11946484]; ALDH3B2 [PMID 11579996, 11946484]; APRT [PMID 7056730, 14674717, 15196008]; ASNS [PMID 2564390, 2886907]; ATP6V0A1 [PMID 40615, 10224039, 11912132, 12628346, 17662945]; ATP6V0A2 [PMID 40615, 10224039, 11912132, 12628346, 17662945]; ATP6V0A4 [PMID 40615, 10224039, 11912132, 12628346, 17662945]; ATP6V0B [PMID 40615, 10224039, 11912132, 12628346, 17662945]; ATP6V0C [PMID 40615, 10224039, 11912132, 12628346, 17662945]; ATP6V0D1 [PMID 40615, 10224039, 11912132, 12628346, 17662945]; ATP6V0D2 [PMID 40615, 10224039, 11912132, 12628346, 17662945]; ATP6V0E1 [PMID 40615, 10224039, 11912132, 12628346, 17662945].
AK1 catalyses a step that follows the step catalysed by ATP6V1A [PMID 40615, 10224039, 11912132, 12628346, 17662945]; ATP6V1B1 [PMID 40615, 10224039, 11912132, 12628346, 17662945]; ATP6V1B2 [PMID 40615, 10224039, 11912132, 12628346, 17662945]; ATP6V1C1 [PMID 40615, 10224039, 11912132, 12628346, 17662945]; ATP6V1C2 [PMID 40615, 10224039, 11912132, 12628346, 17662945]; ATP6V1D [PMID 40615, 10224039, 11912132, 12628346, 17662945]; ATP6V1E1 [PMID 40615, 10224039, 11912132, 12628346, 17662945]; ATP6V1E2 [PMID 40615, 10224039, 11912132, 12628346, 17662945]; ATP6V1F [PMID 40615, 10224039, 11912132, 12628346, 17662945]; ATP6V1G1 [PMID 40615, 10224039, 11912132, 12628346, 17662945]; ATP6V1G2 [PMID 40615, 10224039, 11912132, 12628346, 17662945]; ATP6V1G3 [PMID 40615, 10224039, 11912132, 12628346, 17662945]; ATP6V1H [PMID 40615, 10224039, 11912132, 12628346, 17662945]; BAAT [PMID 11980911]; BPNT1 [PMID 10224133]; ENPP1 [PMID 1315502]; FAM227B [PMID 448355, 487087]; FASN [PMID 9759482, 14598172, 18406340]; GALK1 [PMID 448355, 487087]; GMPS [PMID 8089153]; GPD2 [PMID 1924964, 2009071, 2884217, 7341659, 10843999]; GUK1; HLCS; LEFTY1 [PMID 438652, 6173037, 10749848, 10884298, 15026425]; NADK [PMID 40615, 11594753, 11912132].
AK1 catalyses a step that follows the step catalysed by NADSYN1 [PMID 12547821]; NME1; NME2; NME3; NME6; NUDT2 [PMID 7767787, 9479504]; NUDT5 [PMID 10567213, 10722730, 12717453]; OXSM [PMID 9759482, 14598172, 18406340]; PDE10A [PMID 8884271, 9210593, 9419816, 10725373, 10872825, 10906126 and 13 more]; PDE11A [PMID 8884271, 9210593, 9419816, 10725373, 10872825, 10906126 and 13 more]; PDE1B [PMID 8884271, 9210593, 9419816, 10725373, 10872825, 10906126 and 13 more]; PDE1C [PMID 8884271, 9210593, 9419816, 10725373, 10872825, 10906126 and 13 more]; PDE3A [PMID 8884271, 9210593, 9419816, 10725373, 10872825, 10906126 and 13 more]; PDE4A [PMID 8884271, 9210593, 9419816, 10725373, 10872825, 10906126 and 13 more]; PDE4B [PMID 8884271, 9210593, 9419816, 10725373, 10872825, 10906126 and 13 more]; PDE4D [PMID 8884271, 9210593, 9419816, 10725373, 10872825, 10906126 and 13 more]; PDE7B [PMID 8884271, 9210593, 9419816, 10725373, 10872825, 10906126 and 13 more]; PDE8B [PMID 8884271, 9210593, 9419816, 10725373, 10872825, 10906126 and 13 more]; PPCS [PMID 11923312]; PRPS1 [PMID 8253776]; PRPS2 [PMID 8253776]; PYCR1 [PMID 438652, 6173037, 10749848, 10884298, 15026425]; PYCR2 [PMID 438652, 6173037, 10749848, 10884298, 15026425]; PYCR3 [PMID 438652, 6173037, 10749848, 10884298, 15026425]; SEPHS1 [PMID 6461656, 8811175].
AK1 catalyses a step that follows the step catalysed by SGPL1 [PMID 1459, 8132483, 14598172, 18406340]; SLC27A2 [PMID 10198260, 11591435, 16357361, 16868315, 17495600, 17901542 and 1 more]; SLC27A3 [PMID 16357361, 16868315, 17495600, 17901542]; SLC27A4 [PMID 9, 2009, 10518211, 12856180, 15653672, 16357361 and 4 more]; SLC27A5 [PMID 16357361, 16868315, 17495600, 17901542]; SLC27A6 [PMID 16357361, 16868315, 17495600, 17901542]; TCIRG1 [PMID 40615, 10224039, 11912132, 12628346, 17662945].
AK1 catalyses a step that precedes the step catalysed by AACS [PMID 12623130]; ACSL1 [PMID 15292367]; ACSL3 [PMID 15292367]; ACSL4 [PMID 15292367]; AK5 [PMID 213049, 1657002, 8399394, 9342341, 9434148, 9593124 and 2 more]; ALDH1A3 [PMID 11579996, 11946484]; ALDH3A1 [PMID 11579996, 11946484]; ALDH3B1 [PMID 11579996, 11946484]; ALDH3B2 [PMID 11579996, 11946484]; AMPD1 [PMID 1400401, 2345176]; AMPD2 [PMID 1400401, 2345176]; AMPD3 [PMID 1400401, 2345176]; BAAT [PMID 11980911]; CMPK1 [PMID 213049, 1657002, 8399394, 9342341, 9593124, 10462544 and 2 more]; DCTD [PMID 213049, 1657002, 7642519, 7685356, 8399394, 9342341 and 2 more]; FASN [PMID 9759482, 14598172, 18406340]; GPD2 [PMID 1924964, 2009071, 2884217, 7341659, 10843999]; GUK1; LEFTY1 [PMID 438652, 6173037, 10749848, 10884298, 15026425]; NME1; NME1-NME2; NME2; NME3; NME4; NME5.
AK1 catalyses a step that precedes the step catalysed by NME6; NME7; NT5C2 [PMID 11133996]; OXSM [PMID 9759482, 14598172, 18406340]; PKLR [PMID 3126495]; PKM [PMID 1854723]; PRPS1; PRPS2; PYCR1 [PMID 438652, 6173037, 10749848, 10884298, 15026425]; PYCR2 [PMID 438652, 6173037, 10749848, 10884298, 15026425]; PYCR3 [PMID 438652, 6173037, 10749848, 10884298, 15026425]; RRM1 [PMID 14729598, 16376858]; RRM2 [PMID 14729598, 16376858]; SGPL1 [PMID 1459, 8132483, 14598172, 18406340]; SLC25A4 [PMID 14598172]; SLC27A2; TMEM54.
AK1 controls consumption of 2'-deoxycytidine [PMID 213049, 1657002, 8399394, 9342341, 9593124, 12036920]; ADP; adenosine 5'-monophosphate.
AK1 controls production of 2'-deoxycytosine 5'-monophosphate(2-) [PMID 40615, 213049, 1657002, 8399394, 9342341, 9593124 and 2 more]; ADP; adenosine 5'-monophosphate.